RHEA:46316: UDP-N,N'-diacetylbacillosamine 2-epimerase (hydrolyzing)

Enzyme classification: EC 3.2.1.184, UDP-N,N'-diacetylbacillosamine 2-epimerase (hydrolyzing)
Equation: GDP-N,N'-diacetylbacillosamine + H2O = 2,4-diacetamido-2,4,6-trideoxy-alpha-D-mannopyranose + GDP + H(+)
Left side:
- GDP-N,N'-diacetylbacillosamine [GDP-N,N'-diacetylbacillosamine(2−)]: CHEBI:86016; formula C20H29N7O15P2, charge -2; SMILES CC(=O)N[C@H]1[C@@H](OP(=O)([O-])OP(=O)([O-])OC[C@H]2O[C@@H](n3cnc4c(=O)[nH]c(N)nc43)[C@H](O)[C@@H]2O)O[C@H](C)[C@@H](NC(C)=O)[C@@H]1O
- H2O [water]: CHEBI:15377; formula H2O, charge 0; SMILES O
Right side:
- 2,4-diacetamido-2,4,6-trideoxy-alpha-D-mannopyranose [2,4-diacetamido-2,4,6-trideoxy-α-D-mannopyranose]: CHEBI:68645; formula C10H18N2O5, charge 0; SMILES CC(=O)N[C@H]1[C@H](O)[C@H](NC(C)=O)[C@@H](O)O[C@@H]1C
- GDP [GDP(3−)]: CHEBI:58189; formula C10H12N5O11P2, charge -3; SMILES Nc1nc2c(ncn2[C@@H]2O[C@H](COP(=O)([O-])OP(=O)([O-])[O-])[C@@H](O)[C@H]2O)c(=O)[nH]1
- H(+) [hydron]: CHEBI:15378; formula H, charge 1; SMILES [H+]
Reaction SMILES (left to right): CC(=O)N[C@H]1[C@@H](OP(=O)([O-])OP(=O)([O-])OC[C@H]2O[C@@H](N3/C=N\C4=C3N=C(N)NC4=O)[C@H](O)[C@@H]2O)O[C@H](C)[C@@H](NC(C)=O)[C@@H]1O.[H]O[H]>>CC(=O)N[C@H]1[C@H](O)[C@H](NC(C)=O)[C@@H](O)O[C@@H]1C.NC1=NC2=C(N=CN2[C@@H]2O[C@H](COP(=O)([O-])OP(=O)([O-])[O-])[C@@H](O)[C@H]2O)C(=O)N1.[H+]
Status: approved, chemically balanced.
Gene Ontology function: GO:0102224 GDP-2,4-diacetamido-2,4,6-trideoxy-alpha-D-glucopyranose hydrolase/2-epimerase activity
Cross-references: MetaCyc RXN-12236; KEGG R10187

Enzymes curated in Swiss-Prot (1 proteins, 1 organisms):
- Campylobacter jejuni subsp. jejuni serotype O:2 (strain ATCC 700819 / NCTC 11168): legG, GDP/UDP-N,N'-diacetylbacillosamine 2-epimerase (hydrolyzing) (Q0P8T0; experimental; PMID:19282391)

Literature: PMID:19282391, PMID:18275154
